Chrdl1 (MGI:MGI:1933172)
Organism: Mus musculus
Type: Gene Ontology causal activity model

Annotated activities:
- Chrdl1 acts causally upstream of or within negative regulation of BMP signaling pathway [PMID 23676271]